2-O-[2-O-(alpha-D-Mannopyranosyl)-alpha-D-glucopyranosyl]-3-phospho-D-glycerate (cpd21038) in ModelSEED biochemistry

formula C15H24O17P, charge -3, mass 510.0; SMILES O=C([O-])[C@@H](COP(=O)([O-])[O-])O[C@H]1O[C@H](CO)[C@@H](O)[C@H](O)[C@H]1O[C@H]1O[C@H](CO)[C@@H](O)[C@H](O)[C@@H]1O; InChIKey JGKAZLJSKYSZED-MQZSKFSESA-K

Synonyms: (2R)-2-O-[alpha-D-mannopyranosyl-(1->2)-alpha-D-glucopyranosyl]-3-phospho-glycerate; (2R)-2-{[2-O-(alpha-D-mannopyranosyl)-alpha-D-glucopyranosyl]oxy}-3-(phosphonatooxy)propanoate; 2-O-[2-O-(alpha-D-mannopyranosyl)-alpha-D-glucopyranosyl]-3-O-phosphonato-D-glycerate; 2-O-[2-O-(alpha-D-mannopyranosyl)-alpha-D-glucopyranosyl]-3-O-phosphonato-D-glycerate(3-); 2-O-[alpha-D-mannopyranosyl-(1->2)-alpha-D-glucopyranosyl]-3-O-phosphonato-D-glycerate; 2-O-[alpha-D-mannosyl-(1->2)-alpha-D-glucosyl]-3-O-phosphonato-D-glycerate; 2-O-[alpha-D-mannosyl-(1->2)-alpha-D-glucosyl]-3-O-phosphonato-D-glycerate(3-)

KEGG C19793; ChEBI 62602

Formed in:
- GDP-mannose + 2-O-(alpha-D-Glucopyranosyl)-3-phospho-D-glycerate <=> GDP + H+ + 2-O-[2-O-(alpha-D-Mannopyranosyl)-alpha-D-glucopyranosyl]-3-phospho-D-glycerate (rxn16510, EC 2.4.1.270)
Consumed in:
- H2O + 2-O-[2-O-(alpha-D-Mannopyranosyl)-alpha-D-glucopyranosyl]-3-phospho-D-glycerate => Phosphate + 2-[2-O-(alpha-D-mannopyranosyl)-alpha-D-glucopyranosyl]-D-glycerate (rxn52494)